OR2K2 (olfactory receptor, family 2, subfamily K, member 2)
Signalling relations curated in SPIKE. Organism: Homo sapiens.

- Member of: Olfactory receptors-F2 (family)